# rRNA 2'-O-methyltransferase fibrillarin
KEGG ortholog K14563
Symbol: NOP1, FBL
EC: 2.1.1.-

Pathways
  Ribosome biogenesis in eukaryotes (map03008)

Functional classification
  KEGG Orthology (KO) > Brite Hierarchies > Protein families: genetic information processing > Ribosome biogenesis
  Ribosome biogenesis > Eukaryotic type > Sno RNPs > Box C/D snoRNPs

Genes in model organisms
  Homo sapiens (human): FBL, FBLL1
  Mus musculus (house mouse): Fbl, Fbll1
  Drosophila melanogaster (fruit fly): CG10909, Fib
  Caenorhabditis elegans (nematode): fib-1
  Saccharomyces cerevisiae (budding yeast): NOP1
  Arabidopsis thaliana (thale cress): FIB2, FIB1, AT5G52490
  Rattus norvegicus (rat): Fbl, Fbll1
  Danio rerio (zebrafish): fbl
  Schizosaccharomyces pombe (fission yeast): fib1
  Oryza sativa japonica (Japanese rice): 4331181, 9266224

Cross-references
  COG: COG1889

References
  Yanagida M et al. Human fibrillarin forms a sub-complex with splicing factor 2-associated p32, protein arginine methyltransferases, and tubulins alpha 3 and beta 1 that is independent of its association with preribosomal ribonucleoprotein complexes. J Biol Chem 279:1607-14 (2004) doi:10.1074/jbc.M305604200
  Gautier T et al. Nucleolar KKE/D repeat proteins Nop56p and Nop58p interact with Nop1p and are required for ribosome biogenesis. Mol Cell Biol 17:7088-98 (1997) PMID:9372940
  Tollervey D et al. The small nucleolar RNP protein NOP1 (fibrillarin) is required for pre-rRNA processing in yeast. EMBO J 10:573-83 (1991) PMID:1825809
